Organism: Homo sapiens
Source: OmniPath curated transcription factor targets

Targets, with the resources that list them (20):
- PSG5 (pregnancy specific beta-1-glycoprotein 5): CollecTRI, DoRothEA, ExTRI, TRRUST; PMID 21799854, 23418492, 9083102
- KRT12 (keratin 12): CollecTRI, DoRothEA, ExTRI, GEREDB, TRRUST; PMID 12407152
- NOS2 (nitric oxide synthase 2): CollecTRI, DoRothEA, DoRothEA-A, ExTRI, HTRI, HTRIdb, TRRUST; PMID 12590140, 22711891, 23831683
- IGF1R (insulin like growth factor 1 receptor): CollecTRI, DoRothEA, ExTRI, GEREDB, ReMap, TRRUST; PMID 15131018, 18174288
- PTTG1 (PTTG1 regulator of sister chromatid separation, securin): CollecTRI, DoRothEA, ExTRI, TRRUST; PMID 20116377, 23977008
- CERS2 (ceramide synthase 2): CollecTRI, DoRothEA, ExTRI, TRRUST; PMID 22169644
- TFPI2 (tissue factor pathway inhibitor 2): CollecTRI, DoRothEA, ExTRI, TRRUST; PMID 18053161
- ASAH1 (N-acylsphingosine amidohydrolase 1): CollecTRI, DoRothEA, TRRUST; PMID 16500425
- CGB3 (chorionic gonadotropin subunit beta 3): CollecTRI, DoRothEA, TRRUST; PMID 21799854
- LTC4S (leukotriene C4 synthase): CollecTRI, DoRothEA, ORegAnno, TRRUST; PMID 10722737
- TXNIP (thioredoxin interacting protein): CollecTRI, DoRothEA, ExTRI, GEREDB, NTNU.Curated, TRRUST; PMID 19808645
- LAMA1 (laminin subunit alpha 1): CollecTRI, DoRothEA, ExTRI, GEREDB, NTNU.Curated, TRRUST; PMID 17141338
- CDH1 (cadherin 1): CollecTRI, DoRothEA, ExTRI, ReMap, TRRUST; PMID 16702959, 22277651
- CDKN1A (cyclin dependent kinase inhibitor 1A): CollecTRI, DoRothEA, ExTRI, TRRUST; PMID 12740910, 15172991, 16230382, 17297474, 18822210, 19101139, 20430021, 22277651 and 1 more
- PMAIP1 (phorbol-12-myristate-13-acetate-induced protein 1): CollecTRI, DoRothEA, ExTRI, TRRUST; PMID 22718761
- PSG3 (pregnancy specific beta-1-glycoprotein 3): CollecTRI, DoRothEA, ExTRI, TRRUST; PMID 21799854
- MMP9 (matrix metallopeptidase 9): CollecTRI, DoRothEA, DoRothEA-A, ExTRI, HTRI, HTRIdb, TRRUST; PMID 17071613, 22211962
- CCND1 (cyclin D1): CollecTRI, DoRothEA, TRRUST; PMID 18822210
- DAPK2 (death associated protein kinase 2): CollecTRI, DoRothEA, ExTRI, GEREDB, TFactS, TRRUST; PMID 18521079
- ATF3 (activating transcription factor 3): ARACNe-GTEx, CollecTRI, DoRothEA, DoRothEA-A, ExTRI, GOA, SIGNOR, TRRUST; PMID 18755691

Transcription factor: KLF6 (KLF transcription factor 6)
